HOF1 (SGD:S000004635)
Organism: Saccharomyces cerevisiae S288C
Type: Gene Ontology causal activity model

Annotated activities:
- HOF1 has actin filament binding [direct assay: PMID 32579428]
- HOF1 has cytoskeletal protein binding; input BNR1 [direct assay: PMID 9774458]
- HOF1 has cytoskeletal protein binding; input INN1 [direct assay: PMID 18344988]
- HOF1 acts in mitotic cytokinesis [mutant phenotype: PMID 9774458]
- HOF1 acts in primary cell septum biogenesis [mutant phenotype: PMID 21498574]
- HOF1 acts in negative regulation of formin-nucleated actin cable assembly [mutant phenotype: PMID 24719456]
- HOF1 acts in protein localization to cell division site (input IQG1) [genetic interaction: PMID 23469085]
- HOF1 acts in negative regulation of actin nucleation [direct assay: PMID 30076201]
- HOF1 acts in mitotic actomyosin contractile ring assembly [mutant phenotype: PMID 23469085]
- HOF1 acts in actin filament bundle assembly [direct assay: PMID 32579428]
- HOF1 acts in mitotic actomyosin contractile ring contraction [mutant phenotype: PMID 9864366]
- HOF1 acts in regulation of mitotic actomyosin contractile ring contraction [mutant phenotype: PMID 23468521]
- HOF1 has myosin II heavy chain binding; input MYO1 [physical interaction: PMID 23468521]
- HOF1 has phospholipid binding [direct assay: PMID 25620000]
- HOF1 has protein-containing complex binding; input mitotic septin complex [direct assay: PMID 23468521]
Other statements:
- HOF1 (located in cell cortex) [direct assay: PMID 23468521]
- HOF1 (located in cellular bud neck contractile ring) [direct assay: PMID 15775961]
- HOF1 (located in cellular bud neck contractile ring) [direct assay: PMID 21498574]
- HOF1 (located in cellular bud neck contractile ring) [direct assay: PMID 23468521]
- HOF1 (located in cellular bud neck contractile ring) [direct assay: PMID 9864366]
- HOF1 (located in cellular bud neck septin ring) [direct assay: PMID 21498574]
- HOF1 (located in cellular bud neck septin ring) [direct assay: PMID 9864366]
- HOF1 (located in cellular bud neck) [direct assay: PMID 23468521]
- HOF1 (located in cellular bud neck) [direct assay: PMID 27385335]
- HOF1 (located in site of polarized growth) [direct assay: PMID 23468521]
- HOF1 (part of HICS complex) [physical interaction: PMID 22623719]
- HOF1 (part of MIH complex) [physical interaction: PMID 24895401]